A KEGG module

## Reaction steps
(1) Malonyl-CoA => Dihydromonacolin L-[acyl-carrier protein]. 9 Malonyl-CoA + 11 NADPH + 10 H+ + S-Adenosyl-L-methionine + Acyl-carrier protein <=> Dihydromonacolin L-[acyl-carrier protein] + 9 CoA + 9 CO2 + 11 NADP+ + S-Adenosyl-L-homocysteine + 6 H2O (R07251, EC 2.3.1.161); catalysed by lovastatin nonaketide synthase (LOVB, K20981), lovastatin enoyl reductase (LOVC, K20982).
(2) Dihydromonacolin L-[acyl-carrier protein] => Calystegin B2. Dihydromonacolin L-[acyl-carrier protein] + H2O <=> Acyl-carrier protein + Dihydromonacolin L acid (R11187, EC 3.1.2.31); catalysed by dihydromonacolin L-[lovastatin nonaketide synthase] thioesterase (LOVG, K20985).
(3) Calystegin B2 => 3alpha-Hydroxy-3,5-dihydromonacolin L acid. Dihydromonacolin L acid + Oxygen + [Reduced NADPH---hemoprotein reductase] <=> 3alpha-Hydroxy-3,5-dihydromonacolin L acid + [Oxidized NADPH---hemoprotein reductase] + H2O (R10791, EC 1.14.14.124, 1.14.13.197); catalysed by dihydromonacolin L/monacolin L hydroxylase (LOVA, CYP68R1, K20980).
(4) 3alpha-Hydroxy-3,5-dihydromonacolin L acid => Monacolin L acid. 3alpha-Hydroxy-3,5-dihydromonacolin L acid <=> Monacolin L acid + H2O (R10792, EC 1.14.14.124); catalysed by dihydromonacolin L/monacolin L hydroxylase (LOVA, CYP68R1, K20980).
(5) Monacolin L acid => Monacolin J acid. Monacolin L acid + Oxygen + [Reduced NADPH---hemoprotein reductase] <=> Monacolin J acid + [Oxidized NADPH---hemoprotein reductase] + H2O (R10794, EC 1.14.14.125, 1.14.13.198); catalysed by dihydromonacolin L/monacolin L hydroxylase (LOVA, CYP68R1, K20980).
(6) From the substrate of step 1: Malonyl-CoA => (S)-2-Methylbutanoyl-[acp]. 2 Malonyl-CoA + Acyl-carrier protein + 2 NADPH + 2 H+ + S-Adenosyl-L-methionine <=> (S)-2-Methylbutanoyl-[acp] + 2 CoA + 2 CO2 + 2 NADP+ + S-Adenosyl-L-homocysteine + H2O (R11445, EC 2.3.1.244); catalysed by 2-methylbutanoate polyketide synthase (LOVF, K20984).
(7) Monacolin J acid + (S)-2-Methylbutanoyl-[acp] => Lovastatin acid. Monacolin J acid + (S)-2-Methylbutanoyl-[acp] <=> Lovastatin acid + Acyl-carrier protein (R11126, EC 2.3.1.238); catalysed by monacolin J acid methylbutanoate transferase (LOVD, K20983).

## Required orthologs, block by block
(1) lovastatin nonaketide synthase (LOVB, K20981)
(2) lovastatin enoyl reductase (LOVC, K20982)
(3) dihydromonacolin L-[lovastatin nonaketide synthase] thioesterase (LOVG, K20985)
(4) dihydromonacolin L/monacolin L hydroxylase (LOVA, CYP68R1, K20980)
(5) 2-methylbutanoate polyketide synthase (LOVF, K20984)
(6) monacolin J acid methylbutanoate transferase (LOVD, K20983)

## Logical definition
K20981 K20982 K20985 K20980 K20984 K20983

The module described above: Lovastatin biosynthesis, malonyl-CoA => lovastatin acid
KEGG module M00893
Class: Pathway modules > Biosynthesis of other secondary metabolites > Biosynthesis of other fungal compounds

## Pathways
- Biosynthesis of various other secondary metabolites (map00997)
- Metabolic pathways (map01100)
- Biosynthesis of secondary metabolites (map01110)

## References
- Xu W et al. LovG: the thioesterase required for dihydromonacolin L release and lovastatin nonaketide synthase turnover in lovastatin biosynthesis. Angew Chem Int Ed Engl 52:6472-5 (2013) doi:10.1002/anie.201302406
